Organism: Homo sapiens

## Subunits
Mediator of RNA polymerase II transcription subunit 1 (MED1, UniProt Q15648). Component of the Mediator complex, a coactivator involved in the regulated transcription of nearly all RNA polymerase II-dependent genes. Mediator functions as a bridge to convey information from gene-specific regulatory proteins to the basal RNA polymerase II transcription machinery. Mediator is recruited to promoters by direct interactions with regulatory proteins and serves as a scaffold for the assembly of a functional preinitiation complex with RNA polymerase II and the general transcription factors.
Mediator of RNA polymerase II transcription subunit 10 (MED10, UniProt Q9BTT4). Component of the Mediator complex, a coactivator involved in the regulated transcription of nearly all RNA polymerase II-dependent genes. Mediator functions as a bridge to convey information from gene-specific regulatory proteins to the basal RNA polymerase II transcription machinery. Mediator is recruited to promoters by direct interactions with regulatory proteins and serves as a scaffold for the assembly of a functional preinitiation complex with RNA polymerase II and the general transcription factors.
Mediator of RNA polymerase II transcription subunit 11 (MED11, UniProt Q9P086). Component of the Mediator complex, a coactivator involved in the regulated transcription of nearly all RNA polymerase II-dependent genes. Mediator functions as a bridge to convey information from gene-specific regulatory proteins to the basal RNA polymerase II transcription machinery. Mediator is recruited to promoters by direct interactions with regulatory proteins and serves as a scaffold for the assembly of a functional preinitiation complex with RNA polymerase II and the general transcription factors.
Mediator of RNA polymerase II transcription subunit 13 (MED13, UniProt Q9UHV7). Component of the Mediator complex, a coactivator involved in the regulated transcription of nearly all RNA polymerase II-dependent genes. Mediator functions as a bridge to convey information from gene-specific regulatory proteins to the basal RNA polymerase II transcription machinery. Mediator is recruited to promoters by direct interactions with regulatory proteins and serves as a scaffold for the assembly of a functional preinitiation complex with RNA polymerase II and the general transcription factors.
Mediator of RNA polymerase II transcription subunit 13-like (MED13L, UniProt Q71F56). Component of the Mediator complex, a coactivator involved in the regulated transcription of nearly all RNA polymerase II-dependent genes. Mediator functions as a bridge to convey information from gene-specific regulatory proteins to the basal RNA polymerase II transcription machinery. Mediator is recruited to promoters by direct interactions with regulatory proteins and serves as a scaffold for the assembly of a functional preinitiation complex with RNA polymerase II and the general transcription factors. This subunit may specifically regulate transcription of targets of the Wnt signaling pathway and SHH signaling pathway.
Mediator of RNA polymerase II transcription subunit 14 (MED14, UniProt O60244). Component of the Mediator complex, a coactivator involved in the regulated transcription of nearly all RNA polymerase II-dependent genes. Mediator functions as a bridge to convey information from gene-specific regulatory proteins to the basal RNA polymerase II transcription machinery. Mediator is recruited to promoters by direct interactions with regulatory proteins and serves as a scaffold for the assembly of a functional preinitiation complex with RNA polymerase II and the general transcription factors.
Mediator of RNA polymerase II transcription subunit 15 (MED15, UniProt Q96RN5). Component of the Mediator complex, a coactivator involved in the regulated transcription of nearly all RNA polymerase II-dependent genes. Mediator functions as a bridge to convey information from gene-specific regulatory proteins to the basal RNA polymerase II transcription machinery. Mediator is recruited to promoters by direct interactions with regulatory proteins and serves as a scaffold for the assembly of a functional preinitiation complex with RNA polymerase II and the general transcription factors. Required for cholesterol-dependent gene regulation. Positively regulates the Nodal signaling pathway.
Mediator of RNA polymerase II transcription subunit 16 (MED16, UniProt Q9Y2X0). Component of the Mediator complex, a coactivator involved in the regulated transcription of nearly all RNA polymerase II-dependent genes. Mediator functions as a bridge to convey information from gene-specific regulatory proteins to the basal RNA polymerase II transcription machinery. Mediator is recruited to promoters by direct interactions with regulatory proteins and serves as a scaffold for the assembly of a functional preinitiation complex with RNA polymerase II and the general transcription factors.
Mediator of RNA polymerase II transcription subunit 17 (MED17, UniProt Q9NVC6). Component of the Mediator complex, a coactivator involved in the regulated transcription of nearly all RNA polymerase II-dependent genes. Mediator functions as a bridge to convey information from gene-specific regulatory proteins to the basal RNA polymerase II transcription machinery. Mediator is recruited to promoters by direct interactions with regulatory proteins and serves as a scaffold for the assembly of a functional preinitiation complex with RNA polymerase II and the general transcription factors.
Mediator of RNA polymerase II transcription subunit 18 (MED18, UniProt Q9BUE0). Component of the Mediator complex, a coactivator involved in the regulated transcription of nearly all RNA polymerase II-dependent genes. Mediator functions as a bridge to convey information from gene-specific regulatory proteins to the basal RNA polymerase II transcription machinery. Mediator is recruited to promoters by direct interactions with regulatory proteins and serves as a scaffold for the assembly of a functional preinitiation complex with RNA polymerase II and the general transcription factors.
Mediator of RNA polymerase II transcription subunit 20 (MED20, UniProt Q9H944). Component of the Mediator complex, a coactivator involved in the regulated transcription of nearly all RNA polymerase II-dependent genes. Mediator functions as a bridge to convey information from gene-specific regulatory proteins to the basal RNA polymerase II transcription machinery. Mediator is recruited to promoters by direct interactions with regulatory proteins and serves as a scaffold for the assembly of a functional preinitiation complex with RNA polymerase II and the general transcription factors.
Mediator of RNA polymerase II transcription subunit 21 (MED21, UniProt Q13503). Component of the Mediator complex, a coactivator involved in the regulated transcription of nearly all RNA polymerase II-dependent genes. Mediator functions as a bridge to convey information from gene-specific regulatory proteins to the basal RNA polymerase II transcription machinery. Mediator is recruited to promoters by direct interactions with regulatory proteins and serves as a scaffold for the assembly of a functional preinitiation complex with RNA polymerase II and the general transcription factors.
Mediator of RNA polymerase II transcription subunit 22 (MED22, UniProt Q15528). Component of the Mediator complex, a coactivator involved in the regulated transcription of nearly all RNA polymerase II-dependent genes. Mediator functions as a bridge to convey information from gene-specific regulatory proteins to the basal RNA polymerase II transcription machinery. Mediator is recruited to promoters by direct interactions with regulatory proteins and serves as a scaffold for the assembly of a functional preinitiation complex with RNA polymerase II and the general transcription factors.
Mediator of RNA polymerase II transcription subunit 23 (MED23, UniProt Q9ULK4). Required for transcriptional activation subsequent to the assembly of the preinitiation complex (By similarity). Component of the Mediator complex, a coactivator involved in the regulated transcription of nearly all RNA polymerase II-dependent genes. Mediator functions as a bridge to convey information from gene-specific regulatory proteins to the basal RNA polymerase II transcription machinery. Mediator is recruited to promoters by direct interactions with regulatory proteins and serves as a scaffold for the assembly of a functional preinitiation complex with RNA polymerase II and the general transcription factors. Required for transcriptional activation by adenovirus E1A protein. Required for ELK1-dependent transcriptional activation in response to activated Ras signaling.
Mediator of RNA polymerase II transcription subunit 24 (MED24, UniProt O75448). Component of the Mediator complex, a coactivator involved in the regulated transcription of nearly all RNA polymerase II-dependent genes. Mediator functions as a bridge to convey information from gene-specific regulatory proteins to the basal RNA polymerase II transcription machinery. Mediator is recruited to promoters by direct interactions with regulatory proteins and serves as a scaffold for the assembly of a functional preinitiation complex with RNA polymerase II and the general transcription factors.
Mediator of RNA polymerase II transcription subunit 25 (MED25, UniProt Q71SY5). Component of the Mediator complex, a coactivator involved in the regulated transcription of nearly all RNA polymerase II-dependent genes. Mediator functions as a bridge to convey information from gene-specific regulatory proteins to the basal RNA polymerase II transcription machinery. Mediator is recruited to promoters by direct interactions with regulatory proteins and serves as a scaffold for the assembly of a functional preinitiation complex with RNA polymerase II and the general transcription factors. Required for RARA/RXRA-mediated transcription.
Mediator of RNA polymerase II transcription subunit 26 (MED26, UniProt O95402). Component of the Mediator complex, a coactivator involved in the regulated transcription of nearly all RNA polymerase II-dependent genes. Mediator functions as a bridge to convey information from gene-specific regulatory proteins to the basal RNA polymerase II transcription machinery. Mediator is recruited to promoters by direct interactions with regulatory proteins and serves as a scaffold for the assembly of a functional preinitiation complex with RNA polymerase II and the general transcription factors.
Mediator of RNA polymerase II transcription subunit 27 (MED27, UniProt Q6P2C8). Component of the Mediator complex, a coactivator involved in the regulated transcription of nearly all RNA polymerase II-dependent genes. Mediator functions as a bridge to convey information from gene-specific regulatory proteins to the basal RNA polymerase II transcription machinery. Mediator is recruited to promoters by direct interactions with regulatory proteins and serves as a scaffold for the assembly of a functional preinitiation complex with RNA polymerase II and the general transcription factors.
Mediator of RNA polymerase II transcription subunit 29 (MED29, UniProt Q9NX70). Component of the Mediator complex, a coactivator involved in the regulated transcription of nearly all RNA polymerase II-dependent genes. Mediator functions as a bridge to convey information from gene-specific regulatory proteins to the basal RNA polymerase II transcription machinery. Mediator is recruited to promoters by direct interactions with regulatory proteins and serves as a scaffold for the assembly of a functional preinitiation complex with RNA polymerase II and the general transcription factors.
Mediator of RNA polymerase II transcription subunit 30 (MED30, UniProt Q96HR3). Component of the Mediator complex, a coactivator involved in the regulated transcription of nearly all RNA polymerase II-dependent genes. Mediator functions as a bridge to convey information from gene-specific regulatory proteins to the basal RNA polymerase II transcription machinery. Mediator is recruited to promoters by direct interactions with regulatory proteins and serves as a scaffold for the assembly of a functional preinitiation complex with RNA polymerase II and the general transcription factors.
Mediator of RNA polymerase II transcription subunit 31 (MED31, UniProt Q9Y3C7). Component of the Mediator complex, a coactivator involved in the regulated transcription of nearly all RNA polymerase II-dependent genes. Mediator functions as a bridge to convey information from gene-specific regulatory proteins to the basal RNA polymerase II transcription machinery. Mediator is recruited to promoters by direct interactions with regulatory proteins and serves as a scaffold for the assembly of a functional preinitiation complex with RNA polymerase II and the general transcription factors.
Mediator of RNA polymerase II transcription subunit 4 (MED4, UniProt Q9NPJ6). Component of the Mediator complex, a coactivator involved in the regulated transcription of nearly all RNA polymerase II-dependent genes. Mediator functions as a bridge to convey information from gene-specific regulatory proteins to the basal RNA polymerase II transcription machinery. Mediator is recruited to promoters by direct interactions with regulatory proteins and serves as a scaffold for the assembly of a functional preinitiation complex with RNA polymerase II and the general transcription factors.
Mediator of RNA polymerase II transcription subunit 6 (MED6, UniProt O75586). Component of the Mediator complex, a coactivator involved in the regulated transcription of nearly all RNA polymerase II-dependent genes. Mediator functions as a bridge to convey information from gene-specific regulatory proteins to the basal RNA polymerase II transcription machinery. Mediator is recruited to promoters by direct interactions with regulatory proteins and serves as a scaffold for the assembly of a functional preinitiation complex with RNA polymerase II and the general transcription factors.
Mediator of RNA polymerase II transcription subunit 7 (MED7, UniProt O43513). Component of the Mediator complex, a coactivator involved in the regulated transcription of nearly all RNA polymerase II-dependent genes. Mediator functions as a bridge to convey information from gene-specific regulatory proteins to the basal RNA polymerase II transcription machinery. Mediator is recruited to promoters by direct interactions with regulatory proteins and serves as a scaffold for the assembly of a functional preinitiation complex with RNA polymerase II and the general transcription factors.
Mediator of RNA polymerase II transcription subunit 8 (MED8, UniProt Q96G25). Component of the Mediator complex, a coactivator involved in the regulated transcription of nearly all RNA polymerase II-dependent genes. Mediator functions as a bridge to convey information from gene-specific regulatory proteins to the basal RNA polymerase II transcription machinery. Mediator is recruited to promoters by direct interactions with regulatory proteins and serves as a scaffold for the assembly of a functional preinitiation complex with RNA polymerase II and the general transcription factors. May play a role as a target recruitment subunit in E3 ubiquitin-protein ligase complexes and thus in ubiquitination and subsequent proteasomal degradation of target proteins.
Mediator of RNA polymerase II transcription subunit 19 (MED19, UniProt A0JLT2). Component of the Mediator complex, a coactivator involved in the regulated transcription of nearly all RNA polymerase II-dependent genes. Mediator functions as a bridge to convey information from gene-specific regulatory proteins to the basal RNA polymerase II transcription machinery. Mediator is recruited to promoters by direct interactions with regulatory proteins and serves as a scaffold for the assembly of a functional preinitiation complex with RNA polymerase II and the general transcription factors.
Dynamin-like 120 kDa protein, mitochondrial (OPA1, UniProt O60313), EC 3.6.5.5. Dynamin-related GTPase required for mitochondrial fusion and regulation of apoptosis. May form a diffusion barrier for proteins stored in mitochondrial cristae. Proteolytic processing in response to intrinsic apoptotic signals may lead to disassembly of OPA1 oligomers and release of the caspase activator cytochrome C (CYCS) into the mitochondrial intermembrane space. Dynamin-like 120 kDa protein, form S1: Inactive form produced by cleavage at S1 position by OMA1 following stress conditions that induce loss of mitochondrial membrane potential, leading to negative regulation of mitochondrial fusion.

Enzyme or complex: Mediator complex 4